Reaction: H2O + L-Arginyl-p-nitroanilide <-> L-Arginine + 4-Nitroaniline (SABIO-RK)

Bacillus subtilis: bacterial leucyl aminopeptidase (EC 3.4.11.10).
  - H2O + L-Arginyl-p-nitroanilide => L-Arginine + 4-Nitroaniline; recombinant; pH 8, 30 °C; concentration(L-Arginyl-p-nitroanilide) 0.0001 to 0.008 M, kcat/Km(L-Arginyl-p-nitroanilide) 5.7e+04 M^-1 s^-1, Km(L-Arginyl-p-nitroanilide) 0.0006 M, kcat 34 s^-1
Homo sapiens: leukotriene-A4 hydrolase (EC 3.3.2.6), LTA4H (P09960). Source: Leukotriene A4 hydrolase: an anion activated peptidase (PMID 1536866).
  - H2O + L-Arginyl-p-nitroanilide => 4-Nitroaniline + L-Arginine; tissue leukocyte; rate law Michaelis-Menten; pH 7.6, 22 °C; Km(L-Arginyl-p-nitroanilide) 0.0002 M, kcat/Km(L-Arginyl-p-nitroanilide) 750 M^-1 s^-1, concentration(L-Arginyl-p-nitroanilide) 0.00017 to 0.0013 M, concentration(unknown compound) 0.002 mg/ml, kcat 0.15 s^-1, Vmax 2.333e-06 mol s^-1 g^-1
Homo sapiens: leukotriene-A4 hydrolase (EC 3.3.2.6), LTA4H (P09960). Source: Structure-based dissection of the active site chemistry of leukotriene A4 hydrolase: implications for M1 aminopeptidases and inhibitor design (PMID 18804029).
  - H2O + L-Arginyl-p-nitroanilide => L-Arginine + 4-Nitroaniline; cofactor Zn2+; rate law Michaelis-Menten; recombinant; pH 7.5, 22 °C; concentration(L-Arginyl-p-nitroanilide) 0.000125 to 0.0096 M, Km(L-Arginyl-p-nitroanilide) 0.0015 ± 0.0002 M, kcat 1.9 ± 0.2 s^-1, concentration(unknown compound) 0.004 mg/ml
  - L-Arginyl-p-nitroanilide + H2O => 4-Nitroaniline + L-Arginine; cofactor Zn2+
Pyrococcus furiosus: aminopeptidase Y (EC 3.4.11.15), PF1861 (Q8TZW4). Source: Characterization of a novel zinc-containing, lysine-specific aminopeptidase from the hyperthermophilic archaeon Pyrococcus furiosus (PMID 15743956).
  - H2O + L-Arginyl-p-nitroanilide => L-Arginine + 4-Nitroaniline; recombinant; pH 8, 100 °C; Km(L-Arginyl-p-nitroanilide) 0.0014 M, Vmax 0.02 mol s^-1 g^-1, concentration(L-Arginyl-p-nitroanilide) 0 to 0.01 M, kcat 769 s^-1, kcat/Km(L-Arginyl-p-nitroanilide) 5.5e+05 M^-1 s^-1